Itih5: innate immunity interactions
Curated in InnateDB. Organism: Mus musculus.

- Stat4 interacts with Itih5 (transcriptional regulation; Itih5 dna). chromatin immunoprecipitation array, CD4-positive helper T cell, PMID 19710469